A compound

## Reactions
- this compound + NAD+ + H2O <=> Ketone + NADH + Ammonia + H+ (R13021, EC 1.4.1.28)
- this compound + NADP+ + H2O <=> Ketone + NADPH + Ammonia + H+ (R13022, EC 1.4.1.28)

This compound is Secondary-alkyl amine.
KEGG compound C22522
